Reaction: UDP-N-acetyl-alpha-D-mannosaminouronate:lipid I N-acetyl-alpha-D-mannosaminouronosyltransferase
KEGG reaction R04477

Equation:
UDP-N-acetyl-D-mannosaminouronate + N-Acetyl-D-glucosaminyldiphosphoundecaprenol <=> N-Acetyl-beta-D-mannosaminuronosyl-(1->4)-N-acetyl-alpha-D-glucosaminyl-diphospho-ditrans,octacis-undecaprenol + UDP

Compounds:
UDP (C00015, C9H14N2O12P2)
N-Acetyl-D-glucosaminyldiphosphoundecaprenol (C01289, C63H105NO12P2)
UDP-N-acetyl-D-mannosaminouronate (C06240, C17H25N3O18P2)
N-Acetyl-beta-D-mannosaminuronosyl-(1->4)-N-acetyl-alpha-D-glucosaminyl-diphospho-ditrans,octacis-undecaprenol (C20497, C71H116N2O18P2)

Substrate-product pairs:
UDP / UDP-N-acetyl-D-mannosaminouronate (RC00005)
N-Acetyl-D-glucosaminyldiphosphoundecaprenol / N-Acetyl-beta-D-mannosaminuronosyl-(1->4)-N-acetyl-alpha-D-glucosaminyl-diphospho-ditrans,octacis-undecaprenol (RC00049)

Enzymes:
lipopolysaccharide N-acetylmannosaminouronosyltransferase (EC 2.4.1.180)

Cross-references:
RHEA: 28369
